Glucosinolate biosynthesis in Escherichia coli
Subsystem of Escherichia_coli_MG1655_HMOs (BioModels MODEL2405300001), a genome-scale metabolic model of Escherichia coli. It holds 3 reactions and 2 genes.
The model assigns no subsystems; reactions are grouped by the KEGG pathway of their KEGG reaction, so a group may be only a fragment of its pathway.

- 2-Oxoglutarate + L-Isoleucine <=> (S)-3-Methyl-2-oxopentanoate + L-Glutamate in the cytosol. Isoleucine transaminase (EC 2.6.1.42), encoded by YP_026247.1.
- 4-Methyl-2-oxopentanoate + L-Glutamate => 2-Oxoglutarate + L-Leucine in the cytosol. Leucine transaminase (irreversible) (EC 2.6.1.42, 2.6.1.6, 2.6.1.67), encoded by NP_418478.1 or YP_026247.1.
- 2-Oxoglutarate + L-Valine <=> 3-Methyl-2-oxobutanoate + L-Glutamate in the cytosol. Valine transaminase (EC 2.6.1.42, 2.6.1.6), encoded by YP_026247.1.